ModelSEED model template for Gram-positive bacteria, version 7. Each reaction is followed by the functional roles that bring it into a model.

H2O + Adenosine 3-5-bisphosphate => Phosphate + AMP (rxn00137; conditional)
  requires: 3'(2'),5'-bisphosphate nucleotidase (EC 3.1.3.7) OR 3'-to-5' oligoribonuclease A, Bacillus type
H2O + LACT <=> D-Glucose + Galactose (rxn00816; conditional)
  requires: Beta-galactosidase small subunit (EC 3.2.1.23) AND Beta-galactosidase (EC 3.2.1.23) AND Beta-galactosidase large subunit (EC 3.2.1.23)
3 H2O + H2S + 3 Oxidizedferredoxin <=> 6 H+ + Sulfite + 3 Reducedferredoxin (rxn05902; conditional)
H2O [cytosol] + ATP [cytosol] + Nitrate [extracellular] => ADP [cytosol] + Phosphate [cytosol] + H+ [cytosol] + Nitrate [cytosol] (rxn05171; conditional)
  requires: ABC-type nitrate/sulfonate/bicarbonate transport systems, periplasmic components
H2O [cytosol] + ATP [cytosol] + Taurine [extracellular] => ADP [cytosol] + Phosphate [cytosol] + H+ [cytosol] + Taurine [cytosol] (rxn05172; conditional)
  requires: Taurine-binding periplasmic protein tauA AND Taurine ABC transporter, permease protein TauC AND Taurine transport system permease protein tauC AND taurine ABC transporter, permease protein AND taurine ABC transporter, permease protein, putative AND Taurine ABC transporter, substrate-binding protein TauA AND taurine ABC transporter, ATP-binding protein AND Taurine transport ATP-binding protein tauB AND Alkanesulfonates transport system permease protein AND ABC-type nitrate/sulfonate/bicarbonate transport systems, periplasmic components AND Taurine ABC transporter, ATP-binding protein TauB AND Alkanesulfonates-binding protein AND Alkanesulfonates ABC transporter ATP-binding protein AND taurine ABC transporter, periplasmic binding protein
O2 + Taurine + FMNH2 => H2O + FMN + H+ + Sulfite + Aminoacetaldehyde (rxn05737; conditional)
  requires: Alkanesulfonate monooxygenase (EC 1.14.14.5) OR FMNH2-dependent alkanesulfonate monooxygenase (EC 1.14.14.5)
H2O [cytosol] + ATP [cytosol] + butanesulfonate [extracellular] => ADP [cytosol] + Phosphate [cytosol] + H+ [cytosol] + butanesulfonate [cytosol] (rxn05512; conditional)
  requires: (Alkanesulfonates-binding protein AND Alkanesulfonates ABC transporter ATP-binding protein AND Alkanesulfonates transport system permease protein) OR Alkanesulfonate ABC transporter permease protein SsuC OR Alkanesulfonate ABC transporter ATP-binding protein SsuB OR Alkanesulfonate ABC transporter substrate-binding protein SsuA
O2 + FMNH2 + butanesulfonate => H2O + FMN + H+ + Sulfite + Butanal (rxn08470; conditional)
  requires: Alkanesulfonate monooxygenase (EC 1.14.14.5) OR FMNH2-dependent alkanesulfonate monooxygenase (EC 1.14.14.5)
H2O [cytosol] + ATP [cytosol] + ethanesulfonate [extracellular] => ADP [cytosol] + Phosphate [cytosol] + H+ [cytosol] + ethanesulfonate [cytosol] (rxn05552; conditional)
  requires: Alkanesulfonates-binding protein AND Alkanesulfonates ABC transporter ATP-binding protein AND Alkanesulfonates transport system permease protein AND Alkanesulfonate ABC transporter permease protein SsuC AND Alkanesulfonate ABC transporter ATP-binding protein SsuB AND Alkanesulfonate ABC transporter substrate-binding protein SsuA
O2 + FMNH2 + ethanesulfonate => H2O + FMN + H+ + Acetaldehyde + Sulfite (rxn08469; conditional)
  requires: Alkanesulfonate monooxygenase (EC 1.14.14.5) OR FMNH2-dependent alkanesulfonate monooxygenase (EC 1.14.14.5)
H2O [cytosol] + ATP [cytosol] + hexanesulfonate [extracellular] => ADP [cytosol] + Phosphate [cytosol] + H+ [cytosol] + hexanesulfonate [cytosol] (rxn05585; conditional)
  requires: Alkanesulfonates-binding protein AND Alkanesulfonates ABC transporter ATP-binding protein AND Alkanesulfonates transport system permease protein AND Alkanesulfonate ABC transporter permease protein SsuC AND Alkanesulfonate ABC transporter ATP-binding protein SsuB AND Alkanesulfonate ABC transporter substrate-binding protein SsuA
O2 + FMNH2 + hexanesulfonate => H2O + FMN + H+ + Sulfite + hexanal (rxn10067; conditional)
  requires: Alkanesulfonate monooxygenase (EC 1.14.14.5)
H2O [cytosol] + ATP [cytosol] + Isethionate [extracellular] => ADP [cytosol] + Phosphate [cytosol] + H+ [cytosol] + Isethionate [cytosol] (rxn05594; conditional)
  requires: Alkanesulfonates-binding protein AND Alkanesulfonates ABC transporter ATP-binding protein AND Alkanesulfonates transport system permease protein AND Alkanesulfonate ABC transporter permease protein SsuC AND Alkanesulfonate ABC transporter ATP-binding protein SsuB AND Alkanesulfonate ABC transporter substrate-binding protein SsuA
O2 + FMNH2 + Isethionate => H2O + FMN + H+ + Sulfite + Glycolaldehyde (rxn08467; conditional)
  requires: Alkanesulfonate monooxygenase (EC 1.14.14.5) OR FMNH2-dependent alkanesulfonate monooxygenase (EC 1.14.14.5)
H2O [cytosol] + ATP [cytosol] + L-Cysteate [extracellular] => ADP [cytosol] + Phosphate [cytosol] + H+ [cytosol] + L-Cysteate [cytosol] (rxn05599; conditional)
  requires: Alkanesulfonates-binding protein AND Alkanesulfonates ABC transporter ATP-binding protein AND Alkanesulfonates transport system permease protein
H2O [cytosol] + ATP [cytosol] + MOPS [extracellular] => ADP [cytosol] + Phosphate [cytosol] + H+ [cytosol] + MOPS [cytosol] (rxn05620; conditional)
  requires: Alkanesulfonates-binding protein AND Alkanesulfonates ABC transporter ATP-binding protein AND Alkanesulfonates transport system permease protein
H2O [cytosol] + ATP [cytosol] + methanesulfonate [extracellular] => ADP [cytosol] + Phosphate [cytosol] + H+ [cytosol] + methanesulfonate [cytosol] (rxn05621; conditional)
  requires: Alkanesulfonates-binding protein AND Alkanesulfonates ABC transporter ATP-binding protein AND Alkanesulfonates transport system permease protein AND Alkanesulfonate ABC transporter permease protein SsuC AND Alkanesulfonate ABC transporter ATP-binding protein SsuB AND Alkanesulfonate ABC transporter substrate-binding protein SsuA
H2O [cytosol] + ATP [cytosol] + Sulfoacetate [extracellular] => ADP [cytosol] + Phosphate [cytosol] + H+ [cytosol] + Sulfoacetate [cytosol] (rxn05656; conditional)
  requires: Alkanesulfonates-binding protein AND Alkanesulfonates ABC transporter ATP-binding protein AND Alkanesulfonates transport system permease protein AND Alkanesulfonate ABC transporter permease protein SsuC AND Alkanesulfonate ABC transporter ATP-binding protein SsuB AND Alkanesulfonate ABC transporter substrate-binding protein SsuA
O2 + FMNH2 + Sulfoacetate => H2O + Glyoxalate + FMN + H+ + Sulfite (rxn08471; conditional)
  requires: Alkanesulfonate monooxygenase (EC 1.14.14.5) OR FMNH2-dependent alkanesulfonate monooxygenase (EC 1.14.14.5)

Name of this pathway: Sulfur Metabolism